An enzyme

Reaction:
  (1) 1-(1-alkenyl)-sn-glycero-3-phosphocholine + H2O = an aldehyde + sn-glycero-3-phosphocholine
  (2) 1-(1-alkenyl)-sn-glycero-3-phosphoethanolamine + H2O = an aldehyde + sn-glycero-3-phosphoethanolamine

Reactions in KEGG:
  1-(1-Alkenyl)-sn-glycero-3-phosphocholine + H2O <=> Aldehyde + sn-Glycero-3-phosphocholine (R02745)
  1-(1-Alkenyl)-sn-glycero-3-phosphoethanolamine + H2O <=> Aldehyde + sn-Glycero-3-phosphoethanolamine (R03415)

Substrates:
  1-(1-alkenyl)-sn-glycero-3-phosphocholine; H2O; 1-(1-alkenyl)-sn-glycero-3-phosphoethanolamine

Products:
  aldehyde; sn-glycero-3-phosphocholine; sn-glycero-3-phosphoethanolamine

Pathways:
  Ether lipid metabolism (map00565)
  Metabolic pathways (map01100)

The enzyme described above: lysoplasmalogenase
EC 3.3.2.2
Class: Hydrolases > Acting on ether bonds > Ether hydrolases
Systematic name: lysoplasmalogen aldehydohydrolase
Also called: alkenylglycerophosphocholine hydrolase; alkenylglycerophosphoethanolamine hydrolase; 1-(1-alkenyl)-sn-glycero-3-phosphocholine aldehydohydrolase

Comment:
  Lysoplasmalogenase is specific for the sn-2-deacylated (lyso) form of plasmalogen and catalyses hydrolytic cleavage of the vinyl ether bond, releasing a fatty aldehyde and sn-glycero-3-phosphocholine or sn-glycero-3-phosphoethanolamine.

Orthologs:
  alkenylglycerophosphocholine hydrolase (TMEM86, K18575): human TMEM86A, TMEM86B

History:
  EC 3.3.2.2 created 1972, modified 1976, (EC 3.3.2.5 created 1984, incorporated 2016), modified 2016

References:
  WARNER HR and LANDS WE. The metabolism of plasmalogen: enzymatic hydrolysis of the vinyl ether. J Biol Chem 236:2404-9 (1961) PMID:13783189
  Ellingson JS and Lands WE. Phospholipid reactivation of plasmalogen metabolism. Lipids 3:111-20 (1968) PMID:17805898
  Gunawan J and Debuch H. Liberation of free aldehyde from 1-(1-alkenyl)-sn-glycero-3-phosphoethanolamine (lysoplasmalogen) by rat liver microsomes. Hoppe Seylers Z Physiol Chem 362:445-52 (1981) PMID:7239443
  Arthur G et al. The catabolism of plasmenylcholine in the guinea pig heart. Biochem J 236:475-80 (1986) PMID:3753461
  Wu LC et al. Purification, identification, and cloning of lysoplasmalogenase, the enzyme that catalyzes hydrolysis of the vinyl ether bond of lysoplasmalogen. J Biol Chem 286:24916-30 (2011) PMID:21515882
